A compound

[Properties]
* Formula: C16H26N4O10S2
* Exact mass: 498.1090
* Mol weight: 498.53

[Reactions]
* 2 gamma-L-Glutamyl-L-cysteine + NADP+ <=> this compound + NADPH + H+ (R02742, EC 1.8.1.13)

[Pathways]
* Glutathione metabolism (map00480)
* Metabolic pathways (map01100)

The compound described above: Bis-gamma-glutamylcystine
KEGG compound C03646
Also called: Oxidized gamma-glutamylcysteine; Bis-gamma-L-glutamyl-L-cystine; Oxidized gamma-L-glutamyl-L-cysteine

[Cross-references]
* PubChem: 6427
* ChEBI: 17257
* J-GLOBAL: J1.707.057F
